galactomannan degradation locus of Lactobacillus plantarum WCFS1 (PUL0604)
============================================================

Experimentally studied polysaccharide utilization locus (dbCAN-PUL).
Substrate: galactomannan
Direction: degradation
Organism: Lactobacillus plantarum WCFS1
Genome: NC_004567.2, 164479-171853
Loci: LP_RS00750-LP_RS00770 (LP_0184-LP_0185-LP_0186-LP_0187-LP_0188-LP_0189)
Evidence: microarray, qRT-PCR, culureing methods
PMID: 31703861
CAZyme families: GH13_31,GH32
Paper: Transcriptional analysis of galactomannooligosaccharides utilization by Lactobacillus plantarum WCFS1. 31703861, Food Microbiol. 2020 Apr;86:103336. doi: 10.1016/j.fm.2019.103336. Epub 2019 Sep 14.

Plant derived galactomannooligosaccharides (GMOS) are an emerging class of prebiotics, but no information is available on their utilization in lactobacilli at the molecular level. The current study aimed at identifying the genetic loci involved in the transport and catabolism of locust bean gum derived GMOS in Lactobacillus plantarum WCFS1. Substrate depletion study showed that L. plantarum WCFS1 can metabolize only short chain GMOS (degree of polymerization; DP carbohydrate source. Two genetic loci involved in cellobiose (~3.2 kb) and oligo-sucrose (~7.3 kb) utilization in L. plantarum WCFS1 were highly up-regulated up to 8.3 and up to 6.7-fold, respectively by GMOS utilization. qRT-PCR studies of the selected gene clusters showed correlation with microarray data. Altogether, transcriptome and qRT-PCR studies of L. plantarum WCFS1 suggested that un-substituted mannobiose (DP(2)) might be metabolized by proteins encoded by the cellobiose operon while, substituted DP(2) (galactomannose) and DP(3) (galactomannobiose) were most likely transported and catabolized by the oligo-sucrose utilization loci encoded proteins.

Genes in order:

LP_RS00750, 1-867 (-): ROK family protein
LP_RS00755, 1001-2956 (-): transporter, TC 4.A.1.2.12
LP_RS00760, 3212-4717 (+): CAZyme, GH32
LP_RS00765, 4698-5678 (+): transcription factor, LacI,DBD-SUPERFAMILY + 0036955
LP_RS00770, 5699-7375 (+): CAZyme, GH13_31